# Volanesorsen sodium (USAN)
KEGG drug D11650
Also called: Waylivra (TN)

## Properties
- Formula: C230H320N63O125P19S19. 19Na
- Exact mass: 7596.8384
- Mol weight: 7601.94
- Type: Nucleotide Antisense oligonucleotide
- Sequence: DNA, d(P-thio) ([2′-O-(2-methoxyethyl) ]rA-[2′-O-(2-methoxyethyl) ]rG-[2′-O-(2-methoxyethyl) ]m5rC-[2′-O-(2-methoxyethyl) ]m5rU-[2′-O-(2-methoxyethyl) ]m5rU-m5C-T-T-G-T-m5C-m5C-A-G-m5C-[2′-O-(2-methoxyethyl) ]m5rU-[2′-O-(2-methoxyethyl) ]m5rU-[2′-O-(2-methoxyethyl) ]m5rU-[2′-O-(2-methoxyethyl) ]rA-[2′-O-(2-methoxyethyl) ]m5rU)

## Efficacy
- Antihyperlipidemic, Apolipoprotein C3 inhibitor

## Targets
- APOC3

## Pathways of the targets
- PPAR signaling pathway (hsa03320)
- Cholesterol metabolism (hsa04979)

## Classification
- Anatomical Therapeutic Chemical (ATC) classification > C CARDIOVASCULAR SYSTEM > C10 LIPID MODIFYING AGENTS > C10A LIPID MODIFYING AGENTS, PLAIN > C10AX Other lipid modifying agents > C10AX18 Volanesorsen
- Target-based classification of drugs > Not elsewhere classified > Organismal systems > Digestive system > APOC3
- New drug approvals in Europe [br08329.html] > European public assessment reports (EPAR) authorised medicine
- New drug approvals in the USA, Europe and Japan [br08328.html] > Approval dates by FDA, EMA and PMDA

## Comment
- Treatment of familial chylomicronemia syndrome
- ATC code: C10AX18
- Chemical structure group: DG03070

## Cross-references
- CAS: 1573402-50-2
- PubChem: 405226517
